A compound

## Properties
* Formula: C3Cl6O
* Exact mass: 261.8080
* Mol weight: 264.74

## Classification
* Pesticides > Obsolete pesticides > Herbicides > Others

Name of this compound: Hexachloroacetone
KEGG compound C19122

## Cross-references
* CAS: 116-16-5
* PubChem: 124489794
* ChEBI: 82243
